Caption: Proteins co-translationally entering into the ER in non-native conformations engage ER-localized chaperones (e.g., BiP, GRP94, CNX, CRT) and folding factors (e.g., PDIs, PPIases) that facilitate their folding into their proper three-dimensional conformation (green box). These proteins are then packaged into vesicles for trafficking to downstream secretory environments such as the extracellular space (blue box). However, proteins unable to fold in the ER are directed towards degradation pathways such as ER-associated degradation where they are retrotranslocated from the ER to the cytosol and degraded by the ubiquitin-proteasome pathway (purple box). This partitioning of proteins between ER protein folding/trafficking or degradation pathways is referred to as ER quality control and functions to limit secretion of non-native protein conformations to downstream secretory environments. The primary impact of activating each UPR signaling arm on ER quality control is also depicted. PERK-dependent translation attenuation decreases the import of newly-synthesized proteins entering the ER, reducing ER protein folding load (top). Alternatively, IRE1/XBP1s and ATF6 activation induces transcriptional remodeling of ER proteostasis pathways involved in protein import, folding, degradation and trafficking.
Paper: Regulating Secretory Proteostasis Through the Unfolded Protein Response: From Function to Therapy. Lars Plate, et al. Trends Cell Biol. ;27(10):722-737. PMC5612838, F1
Pathway figure: Regulating Secretory Proteostasis Through the Unfolded Protein Response: From Function to Therapy
